Glycine biosynthesis in Cupriavidus taiwanensis (strain DSM 17343 / BCRC 17206 / CCUG 44338 / CIP 107171 / LMG 19424 / R1) (Ralstonia taiwanensis (strain LMG 19424))

Class: Amino-acid biosynthesis

Sub-pathway: glycine from L-serine
Step 1 of 1: Serine hydroxymethyltransferase, gene glyA (RALTA_A2322), UniProt B3R5S0, EC 2.1.2.1
  (6R)-5,10-methylene-5,6,7,8-tetrahydrofolate + glycine + H2O = (6S)-5,6,7,8-tetrahydrofolate + L-serine [RHEA:15481]
  Cofactors: pyridoxal 5'-phosphate
  Location: Cytoplasm
  Evidence for the pathway: by sequence model
